Pathway: pyridoxine 5'-phosphate biosynthesis
Organism: Neisseria meningitidis serogroup C (strain 053442)

Class: Cofactor biosynthesis

Sub-pathway: pyridoxine 5'-phosphate from D-erythrose 4-phosphate
Step 5 of 5: Pyridoxine 5'-phosphate synthase, gene pdxJ (NMCC_1695), UniProt A9M276, EC 2.6.99.2
  3-amino-2-oxopropyl phosphate + 1-deoxy-D-xylulose 5-phosphate = pyridoxine 5'-phosphate + phosphate + 2 H2O + H(+) [RHEA:15265]
  Location: Cytoplasm
  Evidence for the pathway: by sequence model
